EBV EBNA3C to p27-Cell cycle G1/S
KEGG network element N00264, Homo sapiens
Type: Pathogen

## Definition
EBNA3C -> SKP2 -| CDKN1B -| ((CCNA,CCNE)+CDK2) -> RB1 // E2F

## Steps
Step 1: EBNA3C (EBNA6) activates SKP2.
Step 2: SKP2 inhibits CDKN1B.
Step 3: CDKN1B inhibits ((CCNA,CCNE)+CDK2) ((CCNA2, CCNA1, CCNE1, CCNE2)+CDK2).
Step 4: ((CCNA,CCNE)+CDK2) acts upstream of RB1.
Step 5: RB1 has lost its interaction with E2F (E2F1, E2F2, E2F3).

## Perturbants
  K19458 (EBNA3C)  EBNA6; EBV nuclear antigen 6

## Genes
  SKP2; S-phase kinase associated protein 2 (GeneID 6502)
  CDKN1B; cyclin dependent kinase inhibitor 1B (GeneID 1027)
  CCNA2; cyclin A2 (GeneID 890)
  CCNA1; cyclin A1 (GeneID 8900)
  CCNE1; cyclin E1 (GeneID 898)
  CCNE2; cyclin E2 (GeneID 9134)
  CDK2; cyclin dependent kinase 2 (GeneID 1017)
  RB1; RB transcriptional corepressor 1 (GeneID 5925)
  E2F1; E2F transcription factor 1 (GeneID 1869)
  E2F2; E2F transcription factor 2 (GeneID 1870)
  E2F3; E2F transcription factor 3 (GeneID 1871)

## Network maps
  Epstein-Barr virus (EBV) (nt06165)

## Pathways
  Epstein-Barr virus infection (hsa05169)

## Diseases
  Burkitt lymphoma (H00008)
  Hodgkin lymphoma (H00007)
  Nasopharyngeal cancer (H00054)

## References
  Kumar P et al. Deregulation of the cell cycle machinery by Epstein-Barr virus nuclear antigen 3C. Future Virol 4:79-91 (2009) doi:10.2217/17460794.4.1.79
  Saha A and Robertson ES. Epstein-Barr virus-associated B-cell lymphomas: pathogenesis and clinical outcomes. Clin Cancer Res 17:3056-63 (2011) doi:10.1158/1078-0432.CCR-10-2578
